DDE1 (SGD:S000001087)
GO-CAM causal activity model. Organism: Saccharomyces cerevisiae S288C.

Annotated activities:
- DDE1 has no recorded biological process [GO_REF:0000015]
- DDE1 has no recorded molecular function [GO_REF:0000015]
Other statements:
- DDE1 (located in endoplasmic reticulum) [PMID 26928762]